The mathematical model
Paracrine and autocrine regulation of gene expression by Wnt-inhibitor Dickkopf in wild-type and mutant hepatocytes. Niklas Hartung, et al. BMC Syst Biol. 2017;11:98. PMC5640931, F2

Schematic representation of the mathematical model. a: The spatial model considers a single row of 21 adjacent hepatocytes. Each hepatocyte harbours the identical structure of the Wnt/ β-catenin signalling pathway shown in (b), but differs in its total APC concentration. Dkk may diffuse along the row of cells through the space of Disse as indicated by the green arrows. b: Model scheme exemplarily shown for neighbouring hepatocytes. The hepatocytes and their nuclei are indicated by light and dark brown backgrounds, respectively. The reaction scheme is identical in each of the 21 cells. The model is subdivided into three modules: the receptor module, the signalling module, and the target gene module. Components in a complex are separated by slashes. One-headed arrows denote reactions taking place in the indicated direction; double-headed arrows illustrate reversible binding reactions. Dashed arrows represent activation mechanisms; the dashed line ending in T-shape denotes inhibition. The number next to an arrow specifies the number of the reaction. Model equations and the reference parameter set are provided in the Additional file (Section A). Note that Dkk can diffuse (green arrow) to all neighbouring hepatocytes on the right and left side

Automatic matches of the figure's words to Homo sapiens gene names (unchecked): PC, CTNNB1, APC, NIN
